GMP biosynthesis in Afipia carboxidovorans (strain ATCC 49405 / DSM 1227 / KCTC 32145 / OM5) (Oligotropha carboxidovorans)

Class: Purine metabolism

Sub-pathway: GMP from XMP (L-Gln route)
Step 1 of 1: GMP synthase [glutamine-hydrolyzing], gene guaA (OCAR_6467), UniProt B6JHM4, EC 6.3.5.2
  XMP + L-glutamine + ATP + H2O = GMP + L-glutamate + AMP + diphosphate + 2 H(+) [RHEA:11680]
  Function: Catalyzes the synthesis of GMP from XMP.
  Evidence for the pathway: by sequence model
